Reaction: H2O + p-Nitrophenyl-N-acetyl-alpha-D-galactosaminide <-> N-Acetylgalactosamine + p-Nitrophenol (SABIO-RK)
MetaNetX Reaction: MNXR132147

Clostridium perfringens: alpha-N-acetylgalactosaminidase (EC 3.2.1.49), aagA (I1SB20). Source: Purification and characterization of a recombinant alpha-N-acetylgalactosaminidase from Clostridium perfringens (PMID 14965778).
  H2O + p-Nitrophenyl-N-acetyl-alpha-D-galactosaminide => N-Acetylgalactosamine + p-Nitrophenol; recombinant; pH 7, 37 °C; Km(p-Nitrophenyl-N-acetyl-alpha-D-galactosaminide) 0.0011 M